N-Desmethylzolmitriptan
KEGG compound C18056
Also called: 183C91

## Properties
Formula: C15H19N3O2
Exact mass: 273.1477
Mol weight: 273.3303

## Cross-references
CAS: 139264-35-0
PubChem: 96024276
ChEBI: 81475
NIKKAJI: J1.179.581A
